Curated chemical-gene interactions, Comparative Toxicogenomics Database
Organism: Oryctolagus cuniculus

Effects on cell and tissue processes:
- [[the compound co-treated with CPG-oligonucleotide] co-treated with CETP protein] results in increased immunoglobulin production involved in immunoglobulin-mediated immune response, in Blood (PMID 28096968)

Compound: aluminum sulfate (MeSH C041524)
